# RFC2-5 subcomplex

Organism: Homo sapiens

## Subunits
Replication factor C subunit 2 (RFC2, UniProt P35250). The elongation of primed DNA templates by DNA polymerase delta and epsilon requires the action of the accessory proteins proliferating cell nuclear antigen (PCNA) and activator 1. This subunit binds ATP (By similarity).
Replication factor C subunit 3 (RFC3, UniProt P40938). The elongation of primed DNA templates by DNA polymerase delta and epsilon requires the action of the accessory proteins proliferating cell nuclear antigen (PCNA) and activator 1.
Replication factor C subunit 4 (RFC4, UniProt P35249). The elongation of primed DNA templates by DNA polymerase delta and epsilon requires the action of the accessory proteins proliferating cell nuclear antigen (PCNA) and activator 1. This subunit may be involved in the elongation of the multiprimed DNA template.
Replication factor C subunit 5 (RFC5, UniProt P40937). The elongation of primed DNA templates by DNA polymerase delta and epsilon requires the action of the accessory proteins proliferating cell nuclear antigen (PCNA) and activator 1.